ModelSEED model template for microbial. Each reaction is followed by the functional roles that bring it into a model.

Kanosamine 6-phosphate <=> Aminofructose 6-phosphate (rxn04442; conditional)
ribose-5-phosphate + Aminofructose 6-phosphate <=> Sedoheptulose7-phosphate + Iminoerythrose 4-phosphate (rxn04443; conditional)
H2O + Phosphoenolpyruvate + Iminoerythrose 4-phosphate <=> Phosphate + AminoDAHP (rxn04444; gapfilling)
AminoDAHP <=> Phosphate + AminoDHQ (rxn04445; gapfilling)
AminoDHQ <=> H2O + AminoDHS (rxn04446; gapfilling)
AminoDHS <=> H2O + H+ + AHBA (rxn04448; conditional)
NAD + UDP-glucose <=> NADH + H+ + UDP-3-ketoglucose (rxn04447; gapfilling)
Proansamitocin => 19-Chloroproansamitocin (rxn16692; gapfilling)
20-O-Methyl-19-chloroproansamitocin => 19-Chloroproansamitocin (rxn16693; gapfilling)
Carbamoylphosphate + 20-O-Methyl-19-chloroproansamitocin <=> Phosphate + N-Demethyl-desepoxymaytansinol (rxn16694; gapfilling)
Isobutyryl-CoA + N-Demethyl-desepoxymaytansinol => CoA + N-Demethyl-desepoxyansamitocin P-3 (rxn16695; gapfilling)
N-Demethyl-desepoxyansamitocin P-3 => N-Demethylansamitocin P-3 (rxn16696; gapfilling)
S-Adenosyl-L-methionine + N-Demethylansamitocin P-3 <=> S-Adenosyl-homocysteine + H+ + C15003P3 (rxn16697; conditional)
Carbamoylphosphate + Ansamitocinoside P-3 <=> Phosphate + 4''-O-Carbamoyl ansamitocinoside P-3 (rxn16699; gapfilling)
Aminofructose 6-phosphate + alpha-D-Ribose 5-phosphate <=> Sedoheptulose7-phosphate + Iminoerythrose 4-phosphate (rxn15630; gapfilling)
UDP-glucose + N-Demethylansamitocin P-3 <=> UDP + H+ + Ansamitocinoside P-3 (rxn16698; conditional)

These steps belong to the pathway Biosynthesis of ansamycins.